# two-component system, LuxR family, sensor kinase FixL
KEGG ortholog K14986
Symbol: fixL
EC: 2.7.13.3

[Pathways]
Two-component system (map02020)

[Functional classification]
KEGG Orthology (KO) > Brite Hierarchies > Protein families: metabolism > Protein kinases
KEGG Orthology (KO) > Brite Hierarchies > Protein families: signaling and cellular processes > Two-component system
Enzymes > 2. Transferases > 2.7  Transferring phosphorus-containing groups > 2.7.13  Protein-histidine kinases > 2.7.13.3  histidine kinase
Protein kinases > Histidine kinases > LuxR family [OT]
Two-component system > LuxR family > FixL-FixJ (nitrogen fixation)

[Cross-references]
COG: COG0642 COG2202
GO: 0000155

[References]
Bobik C et al. FixJ: a major regulator of the oxygen limitation response and late symbiotic functions of Sinorhizobium meliloti. J Bacteriol 188:4890-902 (2006) doi:10.1128/JB.00251-06
Reyrat JM et al. Oxygen-regulated in vitro transcription of Rhizobium meliloti nifA and fixK genes. J Bacteriol 175:6867-72 (1993) PMID:8226629
